EC 1.14.11.17: taurine dioxygenase

Reaction catalysed:
- taurine + 2-oxoglutarate + O2 = aminoacetaldehyde + sulfite + succinate + CO2 + H(+)
Other names: 2-aminoethanesulfonate dioxygenase; alpha-ketoglutarate-dependent taurine dioxygenase
Comments:
- The enzyme from Escherichia coli also acts on pentanesulfonate, 3-(N-morpholino)propanesulfonate and 2-(1,3-dioxoisoindolin-2-yl)ethanesulfonate, but at lower rates.
Class: Oxidoreductases (EC 1.-.-.-) > Acting on paired donors, with incorporation or reduction of molecular oxygen. The oxygen incorporated need not be derived from O2 (EC 1.14.-.-) > With 2-oxoglutarate as one donor, and incorporation of one atom each of oxygen into both donors (EC 1.14.11.-)
Rhea reactions: taurine + 2-oxoglutarate + O2 = aminoacetaldehyde + sulfite + succinate + CO2 + H(+) (RHEA:15909)
Cofactors recorded on its proteins: Fe(2+) (2)
Pathways recorded on its proteins:
- Organosulfur degradation; taurine degradation via aerobic pathway; aminoacetaldehyde and sulfite from taurine (1)

Swiss-Prot proteins (2 in 2 organisms):
- Escherichia coli (strain K12): tauD (P37610)
- Pseudomonas putida (strain ATCC 47054 / DSM 6125 / CFBP 8728 / NCIMB 11950 / KT2440): tauD (Q88RA3)
